L-homocysteine biosynthesis in Paraburkholderia phymatum (strain DSM 17167 / CIP 108236 / LMG 21445 / STM815) (Burkholderia phymatum)

Class: Amino-acid biosynthesis

Sub-pathway: L-homocysteine from S-adenosyl-L-homocysteine
Step 1 of 1: Adenosylhomocysteinase, gene ahcY (Bphy_2918), UniProt B2JIP4, EC 3.13.2.1
  S-adenosyl-L-homocysteine + H2O = L-homocysteine + adenosine [RHEA:21708]
  Cofactors: NAD(+)
  Location: Cytoplasm
  Function: May play a key role in the regulation of the intracellular concentration of adenosylhomocysteine.
  Evidence for the pathway: by sequence model
